Organism: Bradyrhizobium diazoefficiens (strain JCM 10833 / BCRC 13528 / IAM 13628 / NBRC 14792 / USDA 110)

Sub-pathway: heme A from heme O
Step 1 of 1: Heme A synthase, gene ctaA (bll4968), UniProt Q89KD9, EC 1.17.99.9
  Fe(II)-heme o + 2 A + H2O => Fe(II)-heme a + 2 AH2 [RHEA:63388]
  Cofactors: heme b
  Location: Cell membrane; Multi-pass membrane protein
  Evidence for the pathway: by sequence model

Pathway: heme A biosynthesis (porphyrin-containing compound metabolism) in Bradyrhizobium diazoefficiens (strain JCM 10833 / BCRC 13528 / IAM 13628 / NBRC 14792 / USDA 110).
